HMBOX1: pathway-derived functional interactions
Reactome functional interaction network. Organism: Homo sapiens.

HMBOX1 is acted on by [expression control] ESR1, SIX5.